Relations of Homo sapiens FTLP12 in Comparative Toxicogenomics Database, through Pathway Commons

FTLP12 is affected by acrylamide [PMID 32763439].